Reaction: H2O + Sepiapterin <-> NH3 + Xanthopterin-B2 (SABIO-RK)
Pathways: Nitrogen metabolism
KEGG Reaction: R02974
MetaNetX Reaction: MNXR151812
Rhea Reaction: 14026

Agrobacterium tumefaciens: pterin deaminase (EC 3.5.4.11).
  - Sepiapterin + H2O => NH3 + Xanthopterin-B2; recombinant; pH 7.7; kcat/Km(Sepiapterin) 1.3e+05 M^-1 s^-1, Km(Sepiapterin) 2.2e-05 ± 9e-06 M, kcat 2.9 ± 0.3 s^-1